MNXR114215: reaction in the MetaNetX namespace

Reaction: nocardicin G = nocardicin E
Not balanced or not checked.
Compounds:
- nocardicin G (MNXM64827; chebi:131919), C19H19N3O6, charge 0, SMILES [NH3+][C@@H](C(=O)N[C@H]1CN([C@@H](C(=O)[O-])C2=CC=C(O)C=C2)C1=O)C1=CC=C(O)C=C1
- nocardicin E (MNXM736794; chebi:77885), C19H15N3O7, charge -2, SMILES O=C(N[C@H]1CN([C@@H](C(=O)[O-])C2=CC=C(O)C=C2)C1=O)/C(=N\[O-])C1=CC=C(O)C=C1

The same reaction in each source database:
- KEGG R10903: Nocardicin G <=> Nocardicin E
